MNXR168431: reaction in the MetaNetX namespace

Reaction: 2 oxidized [2Fe-2S]-[ferredoxin] (MNXM1089881) + (25R)-3-oxocholest-4-en-26-ol (MNXM145954) + H2O (WATER) = 2 reduced [2Fe-2S]-[ferredoxin] (MNXM1089882) + O2 (MNXM735438) + cholest-4-en-3-one (MNXM973)
Not balanced or not checked.
Compounds:
- oxidized [2Fe-2S]-[ferredoxin] (MNXM1089881; rheaG:10000)
- (25R)-3-oxocholest-4-en-26-ol (MNXM145954; chebi:83861), C27H44O2, charge 0, SMILES C[C@@H](CO)CCC[C@@H](C)[C@H]1CC[C@H]2[C@@H]3CCC4=CC(=O)CC[C@]4(C)[C@H]3CC[C@]12C
- H2O (WATER; mnx:WATER), H2O, charge 0, SMILES [H]O[H]
- reduced [2Fe-2S]-[ferredoxin] (MNXM1089882; rheaG:10001)
- O2 (MNXM735438; chebi:15379), O2, charge 0, SMILES O=O
- cholest-4-en-3-one (MNXM973; chebi:16175), C27H44O, charge 0, SMILES CC(C)CCC[C@@H](C)[C@H]1CC[C@H]2[C@@H]3CCC4=CC(=O)CC[C@]4(C)[C@H]3CC[C@]12C

The same reaction in each source database:
- Rhea 43912: cholest-4-en-3-one + 2 reduced [2Fe-2S]-[ferredoxin] + O2 + 2 H(+) = (25R)-3-oxocholest-4-en-26-ol + 2 oxidized [2Fe-2S]-[ferredoxin] + H2O
